SNRPA: innate immunity interactions
Curated in InnateDB. Organism: Homo sapiens.

EED physically associates with SNRPA (physical association). anti bait coimmunoprecipitation, epithelial cell, prostate gland, PMID 24457600